# Benzo[a]pyrene-cis-11,12-dihydrodiol <=> 11,12-Dihydroxybenzo[a]pyrene
KEGG reaction R09216

[Equation]
Benzo[a]pyrene-cis-11,12-dihydrodiol <=> 11,12-Dihydroxybenzo[a]pyrene

[Compounds]
- 11,12-Dihydroxybenzo[a]pyrene (C18280, C20H12O2)
- Benzo[a]pyrene-cis-11,12-dihydrodiol (C18284, C20H14O2)

[Substrate-product pairs]
- 11,12-Dihydroxybenzo[a]pyrene / Benzo[a]pyrene-cis-11,12-dihydrodiol (RC02454)

[Pathways]
- Polycyclic aromatic hydrocarbon degradation (map00624)
- Microbial metabolism in diverse environments (map01120)

[Enzymes]
- (EC 1.3.-.-)

[Comment]
- benzo[a]pyrene-cis-11,12-dihydrodiol dehydrogenase
